Relations of Homo sapiens Hexacosanoyl Carnitine in Recon X, through Pathway Commons
These relations were computed from reaction records, so a cited paper may support only one of the underlying steps.

Hexacosanoyl Carnitine is produced from (R)-carnitine; hexacosanoyl-CoA.
Hexacosanoyl Carnitine is used to produce (R)-carnitine; hexacosanoyl-CoA.
Hexacosanoyl Carnitine reacts with coenzyme A(4-).